Curated chemical-gene interactions, Comparative Toxicogenomics Database
Organism: Rattus norvegicus

The compound binds to protein:
- Afp (PMID 23013281)
- Ar (PMID 14565775)

Compound: taleranol (MeSH C028226)
